Organism: Pseudomonas aeruginosa PAO1
Location: Outer Membrane

Gene Ontology
Component: cell outer membrane

Protein: hypothetical protein (PA0165)